Curated chemical-gene interactions, Comparative Toxicogenomics Database
Organism: Gobius niger

The compound results in increased expression of mRNA:
- HSP70 (PMID 19456386)

Interactions in context:
- [beta-Naphthoflavone co-treated with the compound] results in increased expression of ESR1 mRNA (PMID 19456386)
- [nonylphenol co-treated with the compound] results in increased expression of ESR1 mRNA (PMID 19456386)
- the compound inhibits the reaction [Estradiol results in increased expression of ESR1 mRNA] (PMID 19456386)
- [beta-Naphthoflavone co-treated with the compound] results in increased expression of HSP70 mRNA (PMID 19456386)
- [Estradiol co-treated with the compound] results in increased expression of HSP70 mRNA (PMID 19456386)

Compound: Tamoxifen (MeSH D013629)
